A drug group

## Class
  Antibacterial
  DG01550  Quinolone
  DG01549  Fluoroquinolone

This drug group is Lomefloxacin.
KEGG drug group DG00621

## Members
  D02318  Lomefloxacin (USAN)
  D00873  Lomefloxacin hydrochloride (JAN/USAN)  <JP>
  D02541  Lomefloxacin mesylate (USAN)

## Comment
  ATC code: J01MA07 S01AE04
